# Citrate Lyase Activation (SMP0002087, PW002075)

Organism: Escherichia coli
Category: Metabolite Pathway / Metabolic

## Summary
The citrate lyase activation starts with a 3-dephospho-CoA reacting with ATP and a hydrogen ion through a triphosphoribosyl-dephospho-CoA synthase resulting in a adenine and a 2'-(5'-triphospho-alpha-D-ribosyl)-3'-dephospho-CoA. The latter compound in turn reacts with with a citrate lyase acyl-carrier protein through a apo-citrate lyase phosphoribosyl-dephospho-CoA transferase resulting in the release of a pyrophosphate and a hydrogen ion and a holo citrate lyase acyl-carrier protein.This protein complex can either react with a hydrogen ion and a acetate resulting in the release of a water and an acetyl-holo citrate lyase acyl-carrier protein. The holo acyl-carrier protein creacts with an ATP and an acetate through a citrate lyase synthase resulting in the release of an AMP, a pyrophosphate and an acetyl-holo citrate lyase acyl-ccarrier protein. The holo citrate lyase acyl-carrier protein can also interact with an S-acetyl phosphopantethiene resulting in the release of a 4-phosphopantethiene and an acetyl-holo citrate lyase acyl-carrier protein.

## Reactions
1. Hydrogen Ion + Dephospho-CoA + Adenosine triphosphate => 2'-(5-Triphosphoribosyl)-3'-dephospho-CoA + Adenine; catalysed by 2-(5''-triphosphoribosyl)-3'-dephosphocoenzyme-A synthase (citG); EC 2.4.2.52
2. 2'-(5-Triphosphoribosyl)-3'-dephospho-CoA + [an apo citrate-lyase acyl-carrier protein] => Hydrogen Ion + Pyrophosphate + [a holo citrate lyase acyl-carrier protein]; catalysed by Apo-citrate lyase phosphoribosyl-dephospho-CoA transferase (citX); EC 2.7.7.61
3. Hydrogen Ion + [a holo citrate lyase acyl-carrier protein] + Acetic acid => Water + an acetyl-[holo citrate lyase acyl-carrier protein]
4. [a holo citrate lyase acyl-carrier protein] + Adenosine triphosphate + Acetic acid => Adenosine monophosphate + Pyrophosphate + an acetyl-[holo citrate lyase acyl-carrier protein]; catalysed by [Citrate [pro-3S]-lyase] ligase (citC); EC 6.2.1.22
5. [a holo citrate lyase acyl-carrier protein] + S-acetyl phosphopantetheine => 4'-phosphopantetheine + an acetyl-[holo citrate lyase acyl-carrier protein]

## Proteins
2-(5''-triphosphoribosyl)-3'-dephosphocoenzyme-A synthase (citG, P77231); Apo-citrate lyase phosphoribosyl-dephospho-CoA transferase (citX, P0A6G5); [Citrate [pro-3S]-lyase] ligase (citC, P77390); [a holo citrate lyase acyl-carrier protein]; an acetyl-[holo citrate lyase acyl-carrier protein]

## Metabolites
2'-(5-Triphosphoribosyl)-3'-dephospho-CoA; 4'-phosphopantetheine; Acetic acid; Adenine; Adenosine monophosphate; Adenosine triphosphate; Dephospho-CoA; Hydrogen Ion; Pyrophosphate; S-acetyl phosphopantetheine; Water; [an apo citrate-lyase acyl-carrier protein]

## References
PMID 11042274, PMID 10924139, PMID 9278503, PMID 16738553, PMID 9696764, PMID 8905232